RELT: innate immunity interactions
Curated in InnateDB. Organism: Homo sapiens.

EGR1 interacts with RELT (physical association; RELT dna). chromatin immunoprecipitation assay, prostate cancer cell line, PMID 19032775